Scrt1: innate immunity interactions
Curated in InnateDB. Organism: Mus musculus.

Stat4 interacts with Scrt1 (transcriptional regulation; Scrt1 dna). chromatin immunoprecipitation array, CD4-positive helper T cell, PMID 19710469